Organism: Xylella fastidiosa (strain Temecula1 / ATCC 700964)

Sub-pathway: dimethylallyl diphosphate from (2E)-4-hydroxy-3-methylbutenyl diphosphate
Step 1 of 1: 4-hydroxy-3-methylbut-2-enyl diphosphate reductase, gene ispH (PD_1435), UniProt P65194, EC 1.17.7.4
  isopentenyl diphosphate + 2 oxidized [2Fe-2S]-[ferredoxin] + H2O = (2E)-4-hydroxy-3-methylbut-2-enyl diphosphate + 2 reduced [2Fe-2S]-[ferredoxin] + 2 H(+) [RHEA:24488]
  dimethylallyl diphosphate + 2 oxidized [2Fe-2S]-[ferredoxin] + H2O = (2E)-4-hydroxy-3-methylbut-2-enyl diphosphate + 2 reduced [2Fe-2S]-[ferredoxin] + 2 H(+) [RHEA:24825]
  Cofactors: [4Fe-4S] cluster
  Evidence for the pathway: by sequence model

Pathway: dimethylallyl diphosphate biosynthesis (isoprenoid biosynthesis) in Xylella fastidiosa (strain Temecula1 / ATCC 700964).
